Relations of Homo sapiens SLC38A4 in PathBank, through Pathway Commons
These relations were computed from reaction records, so a cited paper may support only one of the underlying steps.

SLC38A4 catalyses a step that follows the step catalysed by ATP1B4 [PMID 1348489, 1376926, 7534987, 8833915, 8954799, 9159180 and 12 more]; SLC1A4 [PMID 1348489, 7534987, 8954799, 10747860, 10891391, 10930503 and 10 more]; SLC28A1; SLC28A2; SLC28A3; SLC29A1.
SLC38A4 catalyses a step that precedes the step catalysed by GPT [PMID 1348489, 7534987, 8954799, 10747860, 10891391, 10930503 and 8 more]; GPT2 [PMID 1348489, 7534987, 8954799, 10747860, 10891391, 10930503 and 8 more]; SLC28A2; SLC28A3; SLC29A1.